Pathway figure: TET family dioxygenases and the TET activator vitamin C in immune responses and cancer
Paper: TET family dioxygenases and the TET activator vitamin C in immune responses and cancer. Xiaojing Yue, et al. Blood. 2020 Sep 17;136(12):1394-1401. PMC7498365, F1

Caption: Vitamin C biosynthesis pathway and transportation in animals. Vitamin C is synthesized from d-glucose in most mammals. Through multiple enzymatic reactions, d-glucose is first oxidized to d-glucuronate, which is then reduced to l-gluconate and further into l-gulonolactone. In the final step, the enzyme GULO oxidizes l-gulonolactone to 2-keto-l-gulonolactone, which is then spontaneously converted into vitamin C (ascorbic acid). Humans, higher primates, guinea pigs, and fruit bats lack a functional form of GULO and therefore require dietary supplement. The reduced form of vitamin C, ascorbic acid, is transported into the cells through SVCT1/2 (sodium-dependent vitamin C transporters, encoded by Slc23a1 and Slc23a2), whereas its oxidized form, DHA, is transported into the cells through GLUT1/3/4 (glucose transporters). Slc23a1 is not expressed in hematopoietic cells; Slc23a2 is expressed at higher levels in HSPCs and multipotent progenitor cells compared with other, more committed hematopoietic progenitors and differentiated cell types.
